MNXR170679: reaction in the MetaNetX namespace

Reaction: N(4)-{beta-D-Gal-(1->4)-beta-D-GlcNAc-(1->2)-[beta-D-Gal-(1->4)-beta-D-GlcNAc-(1->4)]-alpha-D-Man-(1->3)-[alpha-Neu5Ac-(2->3)-beta-D-Gal-(1->4)-beta-D-GlcNAc-(1->2)-[beta-D-Gal-(1->4)-beta-D-GlcNAc-(1->6)]-alpha-D-Man-(1->6)]-beta-D-Man-(1->4)-beta-D-GlcNAc-(1->4)-beta-D-GlcNAc}-L-asparaginyl-[protein] + CMP-N-acetyl-beta-neuraminate = N(4)-{alpha-Neu5Ac-(2->6)-beta-D-Gal-(1->4)-beta-D-GlcNAc-(1->2)-[beta-D-Gal-(1->4)-beta-D-GlcNAc-(1->4)]-alpha-D-Man-(1->3)-[alpha-Neu5Ac-(2->3)-beta-D-Gal-(1->4)-beta-D-GlcNAc-(1->2)-[beta-D-Gal-(1->4)-beta-D-GlcNAc-(1->6)]-alpha-D-Man-(1->6)]-beta-D-Man-(1->4)-beta-D-GlcNAc-(1->4)-beta-D-GlcNAc}-L-asparaginyl-[protein] + CMP
Not balanced or not checked.

The same reaction in each source database:
- Rhea 56268: N(4)-{beta-D-Gal-(1->4)-beta-D-GlcNAc-(1->2)-[beta-D-Gal-(1->4)-beta-D-GlcNAc-(1->4)]-alpha-D-Man-(1->3)-[alpha-Neu5Ac-(2->3)-beta-D-Gal-(1->4)-beta-D-GlcNAc-(1->2)-[beta-D-Gal-(1->4)-beta-D-GlcNAc-(1->6)]-alpha-D-Man-(1->6)]-beta-D-Man-(1->4)-beta-D-GlcNAc-(1->4)-beta-D-GlcNAc}-L-asparaginyl-[protein] + CMP-N-acetyl-beta-neuraminate = N(4)-{alpha-Neu5Ac-(2->6)-beta-D-Gal-(1->4)-beta-D-GlcNAc-(1->2)-[beta-D-Gal-(1->4)-beta-D-GlcNAc-(1->4)]-alpha-D-Man-(1->3)-[alpha-Neu5Ac-(2->3)-beta-D-Gal-(1->4)-beta-D-GlcNAc-(1->2)-[beta-D-Gal-(1->4)-beta-D-GlcNAc-(1->6)]-alpha-D-Man-(1->6)]-beta-D-Man-(1->4)-beta-D-GlcNAc-(1->4)-beta-D-GlcNAc}-L-asparaginyl-[protein] + CMP + H(+)
